MNXR180537: dADP Kinase

Reaction: dATP + ADP = ATP + Deoxy-ADP
Not balanced or not checked.
EC numbers: 2.7.4.6 (nucleoside-diphosphate kinase)

The same reaction in each source database:
- ModelSEED rxn34062 (dADP Kinase; JM_Cre_513): ATP + Deoxy-ADP = ADP + dATP
- ModelSEED rxn34063 (dADP Kinase; JM_Cre_515): ATP + Deoxy-ADP = ADP + dATP
